Chlorophyll biosynthesis in Chlamydomonas reinhardtii (Chlamydomonas smithii)

Class: Porphyrin-containing compound metabolism

Member: Magnesium-chelatase subunit ChlI, chloroplastic, gene CHLI, UniProt Q94FT3, EC 6.6.1.1
  protoporphyrin IX + Mg(2+) + ATP + H2O = Mg-protoporphyrin IX + ADP + phosphate + 3 H(+) [RHEA:13961]
  Regulation: Redox regulation; active in reducing conditions, inactive in oxidizing conditions. Thioredoxins f and m mediate the reversible reductive activation of oxidized CHLI (By similarity).
  Location: Plastid, chloroplast
  Function: Involved in chlorophyll biosynthesis. Catalyzes the insertion of magnesium ion into protoporphyrin IX to yield Mg-protoporphyrin IX. The magnesium-chelatase is a complex of three subunits, CHLI, CHLD and CHLH. The reaction takes place in two steps, with an ATP-dependent activation followed by an ATP-dependent chelation step (By similarity).
Member: Magnesium-protoporphyrin IX monomethyl ester [oxidative] cyclase 1, chloroplastic, gene CRD1, UniProt Q9LD46, EC 1.14.13.81
  Mg-protoporphyrin IX 13-monomethyl ester + 3 NADPH + 3 O2 + 2 H(+) = 3,8-divinyl protochlorophyllide a + 3 NADP(+) + 5 H2O [RHEA:33235]
  Cofactors: Fe cation
  Location: Plastid, chloroplast thylakoid membrane
  Function: Catalyzes the formation of the isocyclic ring in chlorophyll biosynthesis under oxygen- and copper-deficient conditions. Mediates the cyclase reaction, which results in the formation of divinylprotochlorophyllide (Pchlide) characteristic of all chlorophylls from magnesium-protoporphyrin IX 13-monomethyl ester (MgPMME).
Member: Magnesium-protoporphyrin IX monomethyl ester [oxidative] cyclase 2, chloroplastic, gene CTH1, UniProt Q9AR22, EC 1.14.13.81
  Mg-protoporphyrin IX 13-monomethyl ester + 3 NADPH + 3 O2 + 2 H(+) = 3,8-divinyl protochlorophyllide a + 3 NADP(+) + 5 H2O [RHEA:33235]
  Cofactors: Fe cation
  Location: Plastid, chloroplast
  Function: Catalyzes the formation of the isocyclic ring in chlorophyll biosynthesis. Mediates the cyclase reaction, which results in the formation of divinylprotochlorophyllide (Pchlide) characteristic of all chlorophylls from magnesium-protoporphyrin IX 13-monomethyl ester (MgPMME).
Member: Glutamate-1-semialdehyde 2,1-aminomutase, chloroplastic, gene GSA, UniProt Q39566, EC 5.4.3.8
  (S)-4-amino-5-oxopentanoate = 5-aminolevulinate [RHEA:14265]
  Cofactors: pyridoxal 5'-phosphate
  Location: Plastid, chloroplast
Member: Protochlorophyllide reductase, chloroplastic, gene PORA, UniProt Q39617, EC 1.3.1.33
  chlorophyllide a + NADP(+) = protochlorophyllide a + NADPH + H(+) [RHEA:11132]
  Location: Plastid, chloroplast
  Function: Phototransformation of protochlorophyllide (Pchlide) to chlorophyllide (Chlide).
